probable major facilitator superfamily (MFS) transporter probable MFS transporter (PA1236)

Organism: Pseudomonas aeruginosa PAO1
Location: Cytoplasmic Membrane
General function: transmembrane transport, transport

Gene Ontology:
Component: integral component of membrane
Process: transmembrane transport; transport